Organism: Homo sapiens

Regulation collected from pathway and interaction resources:
1. Binding partners, no direction known: APC [SPIKE; PMID 20936779]

Intercellular roles and location: intracellular

Target: KRT23
Identifier: Q9C075
Protein name: Keratin, type I cytoskeletal 23